Viral oncolysis dependent on RNA-activated protein kinase (PKR) inactivation
Oncogenes: The Passport for Viral Oncolysis Through PKR Inhibition. Janaina Fernandes. Biomark Cancer. 2016;8:101-110. PMC4966488, Figure 1

Viral oncolysis dependent on RNA-activated protein kinase (PKR) inactivation. In normal cells (A), the presence of oncolytic viruses activates interferon type I pathway, leading to PKR expression and activation. Activated PKR phosphorylates elF2α, impairing GTP recycling and blocking cell translation. The presence of PKR may induce apoptosis of the infected cell. In tumor cells (B) where interferon type I response is disrupted, oncolytic viruses does not induces PKR expression, allowing GTP recycling in elF2α and viral protein translation.

Automatic matches of the figure's words to Homo sapiens gene names (unchecked): EIF2A, STAT3, FADD
